Organism: Pseudomonas aeruginosa UCBPP-PA14
EC: 2.7.1.148
Copies in the complex: 2

Function
Catalyzes the phosphorylation of the position 2 hydroxy group of 4-diphosphocytidyl-2C-methyl-D-erythritol.

Reactions catalysed
4-(cytidine 5'-diphospho)-2-C-methyl-D-erythritol + Adenosine triphosphate => Adenosine diphosphate + Hydrogen Ion + 2-phospho-4-(cytidine 5'-diphospho)-2-C-methyl-D-erythritol

Enzyme or complex: 4-diphosphocytidyl-2-C-methylerythritol kinase (4-diphosphocytidyl-2-C-methyl-D-erythritol kinase, ispE, UniProt Q02G05)